L-methionine biosynthesis via salvage pathway in Saccharomyces cerevisiae (strain YJM789) (Baker's yeast)

Class: Amino-acid biosynthesis

Sub-pathway: L-methionine from S-methyl-5-thio-alpha-D-ribose 1-phosphate
Step 1 of 6: Methylthioribose-1-phosphate isomerase, gene MRI1, UniProt A6ZWZ9, EC 5.3.1.23
  5-(methylsulfanyl)-alpha-D-ribose 1-phosphate = 5-(methylsulfanyl)-D-ribulose 1-phosphate [RHEA:19989]
  Location: Cytoplasm. Nucleus
  Function: Catalyzes the interconversion of methylthioribose-1-phosphate (MTR-1-P) into methylthioribulose-1-phosphate (MTRu-1-P).
  Evidence for the pathway: by sequence model
Step 2 of 6: Methylthioribulose-1-phosphate dehydratase, gene MDE1, UniProt A6ZPY9, EC 4.2.1.109
  5-(methylsulfanyl)-D-ribulose 1-phosphate = 5-methylsulfanyl-2,3-dioxopentyl phosphate + H2O [RHEA:15549]
  Cofactors: Zn(2+)
  Location: Cytoplasm
  Function: Catalyzes the dehydration of methylthioribulose-1-phosphate (MTRu-1-P) into 2,3-diketo-5-methylthiopentyl-1-phosphate (DK-MTP-1-P).
  Evidence for the pathway: by sequence model
Step 3 of 6: Enolase-phosphatase E1, gene UTR4, UniProt A6ZQR2, EC 3.1.3.77
  5-methylsulfanyl-2,3-dioxopentyl phosphate + H2O = 1,2-dihydroxy-5-(methylsulfanyl)pent-1-en-3-one + phosphate [RHEA:21700]
  Cofactors: Mg(2+)
  Location: Cytoplasm. Nucleus
  Evidence for the pathway: by sequence model
Step 4 of 6: Enolase-phosphatase E1, gene UTR4, UniProt A6ZQR2, EC 3.1.3.77
  5-methylsulfanyl-2,3-dioxopentyl phosphate + H2O = 1,2-dihydroxy-5-(methylsulfanyl)pent-1-en-3-one + phosphate [RHEA:21700]
  Cofactors: Mg(2+)
  Location: Cytoplasm. Nucleus
  Evidence for the pathway: by sequence model
